Pathway figure: Paracrine production of IL-6 promotes a hypercoagulable state in pancreatic cancer
Paper: Paracrine production of IL-6 promotes a hypercoagulable state in pancreatic cancer. Silu Wang, et al. Am J Cancer Res. 2021;11(12):5992-6003. PMC8727799, F7

Caption: A mechanism of hypercoagulability of pancreatic cancer patients which induced by Jagged-Notch/NF-κB/IL-6/JAK-STAT3 feedback loop. Cancer cells induce IL-6 expression in HSF cells by Jagged/Notch/NF-κB axis, then high level of IL-6 promotes Jagged expression through JAK-STAT3 pathway, meanwhile, IL-6 enhances TPO production in liver, followed by TPO enhances hypercoagulable state in the patients.
